ESM1
Organism: Homo sapiens
Protein name: Endothelial cell-specific molecule 1

Receptors in cell-cell communication lists:
ITGAL (Integrin alpha-L): listed by NicheNet v2, Qiao 2014
ITGB2 (Integrin beta-2): listed by NicheNet v2, Qiao 2014
ITGAL+ITGB2: listed by Baccin 2019 (via LIANA)